EC 3.1.1.1: carboxylesterase (BRENDA) (part 14 of 22)
Reaction: a carboxylic ester + H2O = an alcohol + a carboxylate

Durand, N.; Carot-Sans, G.; Chertemps, T.; Bozzolan, F.; Party, V.; Renou, M.; Debernard, S.; Rosell, G.; Maibeche-Coisne, M. Characterization of an antennal carboxylesterase from the pest moth Spodoptera littoralis degrading a host plant odorant (2010), PLoS ONE, 5, e15026.
Organisms: Spodoptera littoralis
Protein: pest moth
Substrates and products: (Z)-3-hexenyl acetate + H2O -> (Z)-3-hexenol + acetate (nearly 100% hydrolysis (native enzyme), 89.2% hydrolysis (recombinant enzyme)); (Z9,E11)-tetradec-9,11-enyl acetate + H2O -> (Z9,E11)-tetradec-9,11-en-1-ol + acetate (about 40% hydrolysis (native enzyme), 7.63% hydrolysis (recombinant enzyme)); (Z9,E12)-tetradec-9,12-enyl acetate + H2O -> (Z9,E11)-tetradec-9,12-en-1-ol + acetate (about 40% hydrolysis (native enzyme), 8.98% hydrolysis (recombinant enzyme))
KM: 9.6 mM for (Z)-3-hexenyl acetate (Lineweaver-Burk method, in 20 mM Tris buffer (pH 7.4), at 28°C); 11.4 mM for (Z)-3-hexenyl acetate (non-linear fitting, in 20 mM Tris buffer (pH 7.4), at 28°C)
Function: physiological function (in antennae, CXE10 expression is associated with sensilla responding to the sex pheromones and to plant odours)
Expression: up-regulated (the CXE10 transcripts are highly expressed in the antennae of both sexes, with a slightly higher level in males than in female antennae (1.2fold). SlCXE10 expression is at least 15fold higher in antennae than in non-olfactory tissues. The transcript level in male antennae is strongly induced by exposure to sex pheromones and a green leaf volatile)
Source tissue: antenna (predominant expression in the olfactory sensilla)
Subunits: x * 60000, recombinant CXE10, SDS-PAGE; x * 61000, recombinant CXE10 calculated from amino acid sequence
Molecular weight: 60000 Da (x * 60000, recombinant CXE10, SDS-PAGE); 61000 Da (x * 61000, recombinant CXE10 calculated from amino acid sequence)
Cloning: expressed in sf21 cells
Names used: carboxyl/cholinesterase; CCE; CXE10

Sun, J.; Liu, Z. Heterologous expression and characterization of the carboxylesterase from Geobacillus stearothermophilus (2010), Prog. Biochem. Biophys., 37, 967-974.
Organisms: Geobacillus stearothermophilus, Geobacillus stearothermophilus CICC 20156
Substrates and products: 1-naphthyl acetate + H2O -> 1-naphthol + acetate [Geobacillus stearothermophilus, Geobacillus stearothermophilus CICC 20156]; 4-nitrophenyl acetate + H2O -> 4-nitrophenol + acetate [Geobacillus stearothermophilus, Geobacillus stearothermophilus CICC 20156]; cocaine + H2O -> O-benzoylecgonine + methanol [Geobacillus stearothermophilus, Geobacillus stearothermophilus CICC 20156]
Subunits: x * 29000, recombinant His-tagged enzyme, SDS-PAGE [Geobacillus stearothermophilus]
Molecular weight: 29000 Da (x * 29000, recombinant His-tagged enzyme, SDS-PAGE) [Geobacillus stearothermophilus]
pH optimum: 8 [Geobacillus stearothermophilus]
Temperature optimum: 60 °C [Geobacillus stearothermophilus]
Thermal stability: 70 °C (the recombinant enzyme shows 76.7-67.6% activity after incubation at 70°C for 30 min) [Geobacillus stearothermophilus]
Cloning: expressed in Pichia pastoris strain GS115 and Aspergillus niger strain M54 [Geobacillus stearothermophilus]

Ay, F.; Karaoglu, H.; Inan, K.; Canakci, S.; Belduz, A.O. Cloning, purification and characterization of a thermostable carboxylesterase from Anoxybacillus sp. PDF1 (2011), Protein Expr. Purif., 80, 74-79.
Organisms: Anoxybacillus sp., Anoxybacillus sp. PDF1
Substrates and products: 4-nitrophenyl butyrate + H2O -> 4-nitrophenol + butyrate (high level of activity with 4-nitrophenyl butyrate (100%)) [Anoxybacillus sp., Anoxybacillus sp. PDF1]; 4-nitrophenyl laurate + H2O -> 4-nitrophenol + laurate (37% activity compared to 4-nitrophenyl butyrate) [Anoxybacillus sp., Anoxybacillus sp. PDF1]; 4-nitrophenyl palmitate + H2O -> 4-nitrophenol + palmitate (5% activity compared to 4-nitrophenyl butyrate) [Anoxybacillus sp., Anoxybacillus sp. PDF1]; carboxylesterase has serine residue in active site and -SH groups in specific sites which are required for its activity [Anoxybacillus sp., Anoxybacillus sp. PDF1]
Metals and ions: Ca2+ (1 mM Ca2+ leads to some activation after 15 min) [Anoxybacillus sp.]; K+ (1 mM K+ leads to some activation after 15 min) [Anoxybacillus sp.]; Li+ (1 mM Li+ leads to some activation after 15 min) [Anoxybacillus sp.]; not influenced by Mg2+ [Anoxybacillus sp.]
Activators (+): beta-mercaptoethanol (1% (v/v) activates carboxylesterase in a range of 136% and 244% after 0 and 30 min of incubation) [Anoxybacillus sp.]; dithiothreitol (5 mM dithiothreitol increases the activity at 171% after the incubation of the enzyme for 30 min) [Anoxybacillus sp.]
Inhibitors (-): Co2+ (about 42% residual activity at 5 mM Co2+ after 1 h of incubation) [Anoxybacillus sp.]; EDTA (95% residual activity at 5 mM) [Anoxybacillus sp.]; phenylmethylsulfonyl fluoride (complete inhibition at 5 mM) [Anoxybacillus sp.]; SDS (36% residual activity at 0.1% (w/v) after 30 min of incubation) [Anoxybacillus sp.]; Zn2+ (about 10% residual activity at 5 mM Zn2+ after 1 h of incubation) [Anoxybacillus sp.]
KM: 0.348 mM for 4-nitrophenyl butyrate (apparent value, pH 8.0, 60°C) [Anoxybacillus sp.]
kcat: 1500 s-1 for 4-nitrophenyl butyrate (apparent value, pH 8.0, 60°C) [Anoxybacillus sp.]
Subunits: x * 26000, SDS-PAGE [Anoxybacillus sp.]
Molecular weight: 26000 Da (x * 26000, SDS-PAGE) [Anoxybacillus sp.]
pH optimum: 8 [Anoxybacillus sp.]
pH range: 5-10 [Anoxybacillus sp.]
Temperature optimum: 60-65 °C [Anoxybacillus sp.]
Temperature range: 25-90 °C (the enzymatic activity decreases significantly at temperatures below 25°C and above 90°C) [Anoxybacillus sp.]
Thermal stability: 60-75 °C (at 60 and 65°C, the enzyme is stable for half an hour; whereas incubation at 70°C for half an h leads to a 50% loss of activity. At 65°C, the stability of carboxylesterase decreases to 70% of the total. After 70°C, a sharp decline in the enzyme activity is observed) [Anoxybacillus sp.]
Organic solvents: DMSO (97% residual activity at 1% (v/v) after 30 min of incubation) [Anoxybacillus sp.]; Ethanol (92% residual activity at 1% (v/v) after 30 min of incubation) [Anoxybacillus sp.]; isopropanol (99% residual activity at 1% (v/v) after 30 min of incubation) [Anoxybacillus sp.]
Cloning: expressed in Escherichia coli BL21(DE3) cells [Anoxybacillus sp.]
Purification: heat shock precipitation and Q-Sepharose column chromatography [Anoxybacillus sp.]
Names used: Carboxylic-ester hydrolase [Anoxybacillus sp.]; EST [Anoxybacillus sp.]

Vlot, A.C.; Liu, P.P.; Cameron, R.K.; Park, S.W.; Yang, Y.; Kumar, D.; Zhou, F.; Padukkavidana, T.; Gustafsson, C.; Pichersky, E.; Klessig, D.F. Identification of likely orthologs of tobacco salicylic acid-binding protein 2 and their role in systemic acquired resistance in Arabidopsis thaliana (2008), Plant J., 56, 445-456.
Organisms: Arabidopsis thaliana
Natural substrates and products: methyl salicylate + H2O -> methanol + salicylate
Inhibitors (-): salicylate (of 14 recombinant methyl esterase proteins tested, five show preference for methyl salicylate as a substrate and display salicylate inhibition of methyl salicylate esterase activity in vitro, i.e. AtMES1, -2, -4, -7, and -9)
Ki: 0.0083 mM for salicylate (AtMES1, pH and temperature not specified in the publication); 0.0086 mM for salicylate (AtMES9, pH and temperature not specified in the publication)
Function: malfunction (underexpression by knockout mutation and/or RNAi-mediated silencing of multiple AtMES genes, including AtMES1, -2, -7, and -9, compromises systemic acquired resistance in Arabidopsis and correlated with enhanced accumulation of MeSA in the systemic tissue of systemic acquired resistance-induced plants); of 14 recombinant methyl esterase proteins tested, five show preference for methyl salicylate as a substrate and display salicylate inhibition of methyl salicylate esterase activity in vitro, i.e. AtMES1, -2, -4, -7, and -9; physiological function (SABP2's methyl salicylate esterase activity is required in healthy systemic tissues of infected plants to release the active defense phytohormone SA from methyl salicylate, which serves as a long-distance signal for systemic acquired resistance)
Expression: up-regulated (AtMES1 and -9 are induced in Col-0 wild-type plants before or after mock inoculation or inoculation with Pseudomonas syringae pv. tomato DC3000 AvrRpm1)
Source tissue: leaf
Variants: transgenes containing AtMES1mod, AtMES7mod, AtMES9syn, or SABP2syn2 driven by the beta-estradiol-inducible XVE promoter are expressed in the systemic leaves of SABP2-silenced tobacco by estradiol treatment 1 day after the primary infection, phenotypes, overview
Cloning: MES family phylogenetic tree
Names used: MeSA esterase; the enzyme belongs to the methyl esterase, MES, family; SABP2's methyl salicylate esterase; salicylic acid-binding protein 2

Yang, Y.; Xu, R.; Ma, C.J.; Vlot, A.C.; Klessig, D.F.; Pichersky, E. Inactive methyl indole-3-acetic acid ester can be hydrolyzed and activated by several esterases belonging to the AtMES esterase family of Arabidopsis (2008), Plant Physiol., 147, 1034-1045.
Organisms: Arabidopsis thaliana
Protein: MES17 (Q9SG92) (gene At3g10870 or AtMES17)
Natural substrates and products: methyl 1H-indole-3-carboxylate + H2O -> methanol + 1H-indole-3-carboxylate
Function: malfunction (methyl 1H-indole-3-carboxylate exerts inhibitory activity on the growth of wild-type roots when applied exogenously. However, the roots of Arabidopsis plants carrying T-DNA insertions in the putative MeIAA esterase gene AtMES17 displays significantly decreased sensitivity to indole-3-acetic acid methyl ester compared with wild-type roots while remaining as sensitive to free indole.3.acetic acid as wild-type roots); physiological function (indole-3-acetic acid methyl ester, i.e. methyl 1H-indole-3-carboxylate, is an inactive form of indole-3-acetic acid, and the manifestations of indole-3-acetic acid methyl ester in vivo activity are due to the action of free indole-3-acetic acid that is generated from indole-3-acetic acid methyl ester upon hydrolysis by one or more plant esterases)
Source tissue: AtMES17 is expressed at the highest levels in shoot apex, stem, and root, expression pattern of AtMES17, overview; root; seedling; shoot (apex); stem
Variants: incubating seedlings in the presence of indole-3-acetic acid methyl ester show that mes17 mutants hydrolyze only 40% of the indole-3-acetic acid methyl ester taken up by plants, whereas wild-type plants hydrolyze 100% of absorbed. Roots of Arabidopsis plants overexpressing AtMES17 show increased sensitivity to indole-3-acetic acid methyl ester but not to indole-3-acetic acid. Additionally, mes17 plants have longer hypocotyls and display increased expression of the auxin-responsive DR5:beta-glucuronidase reporter gene, suggesting a perturbation in indole-3-acetic acid homeostasis and/or transport
Cloning: gene At3g10870 or AtMES17, phylogenetic analysis
Names used: MeIAA esterase; the enzyme belongs to the methyl esterase family

Wang, J.; Wang, J.; Gong, X.; Zheng, G. A novel esterase Sso2518 from Sulfolobus solfataricus with a much lower temperature optimum than the growth temperature (2010), Biotechnol. Lett., 32, 1103-1108.
Organisms: Saccharolobus solfataricus, Saccharolobus solfataricus P2
Protein: SSO2518 (Q97VU1) [Saccharolobus solfataricus, Saccharolobus solfataricus P2]
Substrates and products: 4-nitrophenyl acetate + H2O -> 4-nitrophenol + acetate [Saccharolobus solfataricus, Saccharolobus solfataricus P2]; 4-nitrophenyl butyrate + H2O -> 4-nitrophenol + butyrate [Saccharolobus solfataricus, Saccharolobus solfataricus P2]; 4-nitrophenyl caproate + H2O -> 4-nitrophenol + caproate (the enzyme shows the highest activity with p-nitrophenyl caproate) [Saccharolobus solfataricus, Saccharolobus solfataricus P2]; 4-nitrophenyl laurate + H2O -> 4-nitrophenol + laurate [Saccharolobus solfataricus, Saccharolobus solfataricus P2]; the activity of the enzyme is strongly influenced by the chain length of the acyl group. Activity increases up to C6 and then decreases [Saccharolobus solfataricus, Saccharolobus solfataricus P2]
Metals and ions: Cu2+ (2 mM, enhances the enzyme activity to 134% compared to the activity of EDTA-treated enzyme) [Saccharolobus solfataricus]
Inhibitors (-): Ba2+ (2 mM, 10% inhibition) [Saccharolobus solfataricus]; Ca2+ (2 mM, 13% inhibition) [Saccharolobus solfataricus]; Co2+ (2 mM, 7% inhibition) [Saccharolobus solfataricus]; DTT (5 mM, 75% inhibition) [Saccharolobus solfataricus]; PMSF (5 mM, complete inhibition) [Saccharolobus solfataricus]
KM: 3.8 mM for 4-nitrophenyl caproate (pH and temperature not specified in the publication) [Saccharolobus solfataricus]
Subunits: homotrimer (3 * 40000, SDS-PAGE) [Saccharolobus solfataricus]; homotrimer (3 * 40400, calculated from sequence) [Saccharolobus solfataricus]
Molecular weight: 40000 Da (3 * 40000, SDS-PAGE) [Saccharolobus solfataricus]; 40400 Da (3 * 40400, calculated from sequence) [Saccharolobus solfataricus]; 120000 Da (native PAGE) [Saccharolobus solfataricus]; 125000 Da (gel filtration) [Saccharolobus solfataricus]
pH optimum: 7.5 [Saccharolobus solfataricus]
pH range: 6.5-8 (pH 6.5: about 50% of maximal activity, pH 8.0: about 90% of maximal activity, less than 10% of maximal activity at pH 8.5) [Saccharolobus solfataricus]
Temperature optimum: 50 °C [Saccharolobus solfataricus]
Temperature range: 40-80 °C (40°C: about 70% of maximal activity, 80°C: about 60% of maximal activity) [Saccharolobus solfataricus]
pI: 5.4 (calculated from sequence) [Saccharolobus solfataricus]
Thermal stability: 85 °C (half-life: 30 min) [Saccharolobus solfataricus]; 90 °C (30 min, about 80% loss of activity) [Saccharolobus solfataricus]
Cloning: overexpression in Escherichia coli with fusion His-tags at the C-terminus [Saccharolobus solfataricus]
Names used: esterase Sso2518 [Saccharolobus solfataricus]

Shang, Y.S.; Zhang, X.E.; Wang, X.D.; Guo, Y.C.; Zhang, Z.P.; Zhou, Y.F. Biochemical characterization and mutational improvement of a thermophilic esterase from Sulfolobus solfataricus P2 (2010), Biotechnol. Lett., 32, 1151-1157.
Organisms: Saccharolobus solfataricus, Saccharolobus solfataricus P2
Protein: SSO2518 (Q97VU1) [Saccharolobus solfataricus, Saccharolobus solfataricus P2]
Substrates and products: 4-nitrophenyl acetate + H2O -> 4-nitrophenol + acetate (specific activity is less than 10% compared to the activity with caprylate) [Saccharolobus solfataricus, Saccharolobus solfataricus P2]; 4-nitrophenyl butyrate + H2O -> 4-nitrophenol + butyrate (specific activity is about 80% compared to the activity with caprylate) [Saccharolobus solfataricus, Saccharolobus solfataricus P2]; 4-nitrophenyl caprylate + H2O -> 4-nitrophenol + caprylate (the enzyme shows the highest specific activity with p-nitrophenyl caprylate) [Saccharolobus solfataricus, Saccharolobus solfataricus P2]; 4-nitrophenyl decanoate + H2O -> 4-nitrophenol + decanoate (specific activity is about 50% compared to the activity with caprylate) [Saccharolobus solfataricus, Saccharolobus solfataricus P2]; 4-nitrophenyl laurate + H2O -> 4-nitrophenol + laurate (specific activity is about 10% compared to the activity with caprylate) [Saccharolobus solfataricus, Saccharolobus solfataricus P2]
Inhibitors (-): PMSF [Saccharolobus solfataricus]
KM: 0.028 mM for 4-nitrophenyl caprylate (pH 7.4, 37°C, wild-type enzyme) [Saccharolobus solfataricus]; 0.043 mM for 4-nitrophenyl caprylate (pH 7.4, 37°C, mutant enzyme R210A) [Saccharolobus solfataricus]; 0.63 mM for 4-nitrophenyl butyrate (pH 7.4, 37°C, mutant enzyme R210A) [Saccharolobus solfataricus]; 0.93 mM for 4-nitrophenyl butyrate (pH 7.4, 37°C, wild-type enzyme) [Saccharolobus solfataricus]
kcat: 1.7 s-1 for 4-nitrophenyl caprylate (pH 7.4, 37°C, wild-type enzyme) [Saccharolobus solfataricus]; 4 s-1 for 4-nitrophenyl butyrate (pH 7.4, 37°C, wild-type enzyme) [Saccharolobus solfataricus]; 7.8 s-1 for 4-nitrophenyl caprylate (pH 7.4, 37°C, mutant enzyme R210A) [Saccharolobus solfataricus]; 10 s-1 for 4-nitrophenyl butyrate (pH 7.4, 37°C, mutant enzyme R210A) [Saccharolobus solfataricus]
kcat/KM: 5.1 mM-1 s-1 for 4-nitrophenyl butyrate (pH 7.4, 37°C, wild-type enzyme) [Saccharolobus solfataricus]; 17 mM-1 s-1 for 4-nitrophenyl butyrate (pH 7.4, 37°C, mutant enzyme R210A) [Saccharolobus solfataricus]; 63 mM-1 s-1 for 4-nitrophenyl caprylate (pH 7.4, 37°C, wild-type enzyme) [Saccharolobus solfataricus]; 192 mM-1 s-1 for 4-nitrophenyl caprylate (pH 7.4, 37°C, mutant enzyme R210A) [Saccharolobus solfataricus]
Variants: F188A (activity with 4-nitrophenyl butyrate as substrate is unchanged as compared to the wild-type value) [Saccharolobus solfataricus]; K187A (partial loss of activity with 4-nitrophenyl butyrate as substrate) [Saccharolobus solfataricus]; R210A (catalytic efficiency (kcat/Km) of the mutant enzyme triples over that of wild-type enzyme) [Saccharolobus solfataricus]; T58A (partial loss of activity with 4-nitrophenyl butyrate as substrate) [Saccharolobus solfataricus]; W59A (activity with 4-nitrophenyl butyrate as substrate is unchanged as compared to the wild-type value) [Saccharolobus solfataricus]
Subunits: x * 58400, SDS-PAGE [Saccharolobus solfataricus]
Molecular weight: 58400 Da (x * 58400, SDS-PAGE) [Saccharolobus solfataricus]
pH optimum: 5.5 [Saccharolobus solfataricus]
Temperature optimum: 80 °C [Saccharolobus solfataricus]
Thermal stability: 80 °C (1 h, about 50% loss of activity) [Saccharolobus solfataricus]
Cloning: expression in Escherichia coli [Saccharolobus solfataricus]
Names used: SsoPEst [Saccharolobus solfataricus]

Manco, G.; Giosue, E.; DAuria, S.; Herman, P.; Carrea, G.; Rossi, M. Cloning, overexpression, and properties of a new thermophilic and thermostable esterase with sequence similarity to hormone-sensitive lipase subfamily from the archaeon Archaeoglobus fulgidus (2000), Arch. Biochem. Biophys., 373, 182-192.
Organisms: Archaeoglobus fulgidus
Protein: AF_1716 (O28558)
Substrates and products: 4-nitrophenyl butyrate + H2O -> 4-nitrophenol + butyrate; 4-nitrophenyl hexanoate + H2O -> 4-nitrophenol + hexanoate; 4-nitrophenyl octanoate + H2O -> 4-nitrophenol + octanoate; 4-nitrophenyl pentanoate + H2O -> 4-nitrophenol + pentanoate; 4-nitrophenyl propionate + H2O -> 4-nitrophenol + propionate
Inhibitors (-): 5,5'-dithiobis(2-nitrobenzoic)acid; diethyldicarbonate (1.5 mM, 94% inhibition); diisopropyl fluorophosphate (irreversible); phenylmethylsulfonyl fluoride (0.08 mM, 97% inhibition); physostigmine (0.1 mM, 96% inhibition)
KM: 0.011 mM for 4-nitrophenyl hexanoate (70°C, pH 7.1); 0.02 mM for 4-nitrophenyl pentanoate (70°C, pH 7.1); 0.021 mM for 4-nitrophenyl butyrate (70°C, pH 7.1); 0.106 mM for 4-nitrophenyl propionate (70°C, pH 7.1); 0.119 mM for 4-nitrophenyl octanoate (70°C, pH 7.1)
kcat: 348 s-1 for 4-nitrophenyl propionate (70°C, pH 7.1); 680 s-1 for 4-nitrophenyl butyrate (70°C, pH 7.1); 770 s-1 for 4-nitrophenyl octanoate (70°C, pH 7.1); 866 s-1 for 4-nitrophenyl pentanoate (70°C, pH 7.1); 1014 s-1 for 4-nitrophenyl hexanoate (70°C, pH 7.1)
kcat/KM: 3300 mM-1 s-1 for 4-nitrophenyl propionate (70°C, pH 7.1); 6500 mM-1 s-1 for 4-nitrophenyl octanoate (70°C, pH 7.1); 32400 mM-1 s-1 for 4-nitrophenyl butyrate (70°C, pH 7.1); 43300 mM-1 s-1 for 4-nitrophenyl pentanoate (70°C, pH 7.1); 92200 mM-1 s-1 for 4-nitrophenyl hexanoate (70°C, pH 7.1)
Specific activity: 3000 µmol/min/mg (80°C, pH 7.1, substrate: 4-nitrophenyl hexanoate)
Subunits: monomer (1 * 33800, SDS-PAGE)
Molecular weight: 33800 Da (1 * 33800, SDS-PAGE); 43000 Da (gel filtration)
pH optimum: 6.5-7.5; 7.1 (assay at)
Temperature optimum: 80 °C
Temperature range: 50-100 °C (50°C: about 50% of maximal activity, 100°C: about 90% of maximal activity)
Thermal stability: 58 °C (t1/2: 30 h); 70 °C (t1/2: 7.5 h); 85 °C (t1/2: 60 min); 90 °C (t1/2: 28 min); 95 °C (t1/2: 26 min)
Cloning: overexpression system in Escherichia coli
Names used: AFEST

Ben Ali, Y.; Chahinian, H.; Petry, S.; Muller, G.; Lebrun, R.; Verger, R.; Carriere, F.; Mandrich, L.; Rossi, M.; Manco, G.; Sarda, L.; Abousalham, A. Use of an inhibitor to identify members of the hormone-sensitive lipase family (2006), Biochemistry, 45, 14183-14191.
Organisms: Archaeoglobus fulgidus
Protein: AF_1716 (O28558)
Inhibitors (-): 5-methoxy-3-(4-phenoxyphenyl)-3H-[1,3,4]oxadiazol-2-one (the inhibitor concentration at which the enzyme activity decreases to 50% after incubation for 5 min is 20 nM)
Names used: AFEST

Ikeda, M.; Clark, D.S. Molecular cloning of extremely thermostable esterase gene from hyperthermophilic archaeon Pyrococcus furiosus in Escherichia coli (1998), Biotechnol. Bioeng., 57, 624-629.
Organisms: Pyrococcus furiosus
Substrates and products: 4-methylumbelliferyl acetate + H2O -> 4-methylumbelliferone + acetate; 4-methylumbelliferyl butyrate + H2O -> 4-methylumbelliferone + butyrate (hydrolysis is 50% compared to 4-methylumbelliferyl acetate); 4-methylumbelliferyl palmitate + H2O -> 4-methylumbelliferone + palmitate (hydrolysis is 7% compared to 4-methylumbelliferyl acetate)
pH optimum: 7.6
pH range: 7-8.2 (pH 7.0: about 40% of maximal activity, pH 8.2: about 50% of maximal activity)
Temperature optimum: 70 °C (assay at); 100 °C
Temperature range: 80-110 °C (80°C: about 55% of maximal activity, 110°C: about 80% of maximal activity)
Thermal stability: 100 °C (half-life: 34 h); 110 °C (half-life: 6 h); 120 °C (half-life: 2 h); 126 °C (half-life: 50 min)
Cloning: expression in Escherichia coli

Li, G.; Li, Q. Thermophilic esterase from the archaeon Archaeoglobus fulgidus physically immobilized on hydrophobic macroporous resin: A novel biocatalyst for polyester synthesis (2011), Biotechnol. Bioprocess Eng., 16, 1201-1207.
Organisms: Archaeoglobus fulgidus
Protein: AF_1716 (O28558)
Substrates and products: 4-nitrophenyl caprylate + H2O -> 4-nitrophenol + caprylate
Subunits: x * 35500, SDS-PAGE
Molecular weight: 35500 x * 35500, SDS-PAGE
Stability: the immobilized enzyme exhibits good operational stability, with a monomer conversion value of more than 55% after four batch reactions
Purification: partial
Application: synthesis the enzyme physically immobilized on hydrophobic macroporous resin is a biocatalyst for polyester synthesis
Names used: AFEST
Specific activity (µmol/min/mg): 168 pH 8.0, 80°C, substrate: 4-nitrophenyl caprylate

Chung, Y.; Park, C.; Lee, S. Partial purification and characterization of thermostable esterase from the hyperthermophilic archaeon Sulfolobus solfataricus (2000), Biotechnol. Bioprocess Eng., 5, 53-56.
Organisms: Saccharolobus solfataricus, Saccharolobus solfataricus DSM 1617
Substrates and products: (S)-ibuprofen methyl ester + H2O -> (S)-ibuprofen + methanol (the enzyme has S-form specificity for ibuprofen) [Saccharolobus solfataricus, Saccharolobus solfataricus DSM 1617]; 4-methylumbelliferyl acetate + H2O -> 4-methylumbelliferone + acetate [Saccharolobus solfataricus, Saccharolobus solfataricus DSM 1617]; 4-nitrophenyl butyrate + H2O -> 4-nitrophenol + butyrate [Saccharolobus solfataricus, Saccharolobus solfataricus DSM 1617]
Activators (+): dimethylformamide (5% (v/v), about 1.1fold activation) [Saccharolobus solfataricus]; ethanol (5% (v/v), about 1.2fold activation) [Saccharolobus solfataricus]; methanol (5-20% (v/v), about 1.2fold activation) [Saccharolobus solfataricus]
Specific activity: 29.5 µmol/min/mg (pH 7.0, 75°C) [Saccharolobus solfataricus]
Molecular weight: 100000 Da (gel filtration) [Saccharolobus solfataricus]
pH optimum: 8 [Saccharolobus solfataricus]
pH range: 4.8-9.2 (pH 4.8: about 40% of maximal activity, pH 9.2: about 40% of maximal activity) [Saccharolobus solfataricus]
Temperature optimum: 75 °C [Saccharolobus solfataricus]
Thermal stability: 90 °C (110 min, about 10% loss of activity) [Saccharolobus solfataricus]; 95 °C (half-life: 45 min) [Saccharolobus solfataricus]; 100 °C (half-life: 15 min) [Saccharolobus solfataricus]
Organic solvents: Ethanol (stable at high concentrations of polar organic solvents, such as ethanol and methanol as compared to other mesophilic counterparts) [Saccharolobus solfataricus]; Methanol (stable at high concentrations of polar organic solvents, such as ethanol and methanol as compared to other mesophilic counterparts) [Saccharolobus solfataricus]
Purification: partial [Saccharolobus solfataricus]
Application: synthesis (the enzyme shows chiral resolution activity for (S)-ibuprofen, indicating that the enzyme can be used for the production of commercially important chiral drugs) [Saccharolobus solfataricus]

Rusnak, M.; Nieveler, J.M Schmid, R. D.; Petri, R. The putative lipase, AF1763, from Archaeoglobus fulgidus is a carboxylesterase with a very high pH optimum (2005), Biotechnol. Lett., 27, 743-748.
Organisms: Archaeoglobus fulgidus
Protein: AF_1763 (O28511)
Substrates and products: 4-nitrophenyl acetate + H2O -> 4-nitrophenol + acetate (converted twice as fast as the corresponding palmitate); 4-nitrophenyl palmitate + H2O -> 4-nitrophenol + palmitate; butyl acetate + H2O -> butanol + acetate; butyl acetate + H2O -> butanol + acetate (the enzyme preferentially hydrolyzes esters of short-chain fatty acids (C2C4) and especially those of medium chain (C5C6) fatty acids with short chain alcohols); ethyl acetate + H2O -> ethanol + acetate; ethyl butyrate + H2O -> ethanol + butanoate (the enzyme preferentially hydrolyzes esters of short-chain fatty acids (C2C4) and especially those of medium chain (C5C6) fatty acids with short chain alcohols); ethyl propionate + H2O -> ethanol + propionate; ethyl propionate + H2O -> ethanol + propionate (the enzyme preferentially hydrolyzes esters of short-chain fatty acids (C2C4) and especially those of medium chain (C5C6) fatty acids with short chain alcohols); methyl acetate + H2O -> methanol + acetate; methyl acetate + H2O -> methanol + acetate (the enzyme preferentially hydrolyzes esters of short-chain fatty acids (C2C4) and especially those of medium chain (C5C6) fatty acids with short chain alcohols); methyl butyrate + H2O -> methanol + butanoate (preferred substrate. The enzyme preferentially hydrolyzes esters of short-chain fatty acids (C2C4) and especially those of medium chain (C5C6) fatty acids with short chain alcohols); methyl butyrate + H2O -> methanol + butyrate; methyl hexanoate + H2O -> methanol + hexanoate; methyl hexanoate + H2O -> methanol + hexanoate (the enzyme preferentially hydrolyzes esters of short-chain fatty acids (C2C4) and especially those of medium chain (C5C6) fatty acids with short chain alcohols); methyl propionate + H2O -> methanol + propionate; methyl propionate + H2O -> methanol + propionate (the enzyme preferentially hydrolyzes esters of short-chain fatty acids (C2C4) and especially those of medium chain (C5C6) fatty acids with short chain alcohols); no activity detected with methyl myristate. Tributyrin is hydrolyzed by LipA at a lower rate than short and medium chain fatty acid esters and 4-nitrophenyl acetate is converted twice as fast as the corresponding palmitate; the enzyme preferentially hydrolyzes esters of short-chain fatty acids (C2C4) and especially those of medium chain (C5C6) fatty acids with short chain alcohols. Methyl esters are hydrolyzed faster than the corresponding ethyl esters. Butyrate is the preferred chain length for the carboxylic acid. No activity with esters of hydroxy-substituted fatty acids such as 3-hydroxybutyrate; phenyl acetate + H2O -> phenol + acetate; phenyl acetate + H2O -> phenol + acetate (the enzyme preferentially hydrolyzes esters of short-chain fatty acids (C2C4) and especially those of medium chain (C5C6) fatty acids with short chain alcohols); tributyrin + H2O -> ? (hydrolyzed at a lower rate than short and medium chain fatty acid esters)
Inhibitors (-): phenylmethansulfonfluoride has almost no influence on the activity up to 10 mM; PMSF has almost no influence on the activity of LipA up to 10 mM
KM: 0.876 mM for 4-nitrophenyl palmitate (pH 7, 50°C)
kcat: 47.5 s-1 for 4-nitrophenyl palmitate (pH 7, 50°C)
kcat/KM: 54 mM-1 s-1 for 4-nitrophenyl palmitate (pH 7, 50°C)
Variants: D163N (total loss of activity); D163N (inactive mutant enzyme); D169N (45% loss of activity compared to wild-type enzyme); D169N (50% of wild-type activity remains); H210N (total loss of activity); H210N (95% loss of activity compared to wild-type enzyme); S136C (total loss of activity); S136C (inactive mutant enzyme); Y244stop (a truncated version of the enzyme covering the 244 N-terminal residues reveals measurable activity); Y255stop (88% loss of activity compared to wild-type enzyme)
Subunits: x * 52800, calculated from sequence; x * 52800, SDS-PAGE
Molecular weight: 52800 Da (x * 52800, calculated from sequence); 52800 Da (x * 52800, SDS-PAGE)
pH optimum: 10 (at 50°C); 10-11 (at room temperature)
pH range: 7-12 (pH 7.0: about 40% of maximal activity, pH 12: about 30% of maximal activity, at room temperature); 8-12 (pH 8: about 60% of maximal activity, pH 12: about 30% of maximal activity, at room temperature); 9-12 (pH 9.0: about 70% of maximal activity, pH 12: about 60% of maximal activity, at 50°C); 9-12 (pH 9: about 70% of maximal activity, pH 12: about 60% of maximal activity, at 50°C)
Temperature optimum: 70 °C
Temperature range: 40-90 °C (40°C: about 40% of maximal activity, 90°C: about 65% of maximal activity); 40-95 °C (40°C: about 40% of maximal activity, 95°C: about 40% of maximal activity)
Thermal stability: 40 °C (about 60% loss of activity after 30 min, about 85% loss of activity after 90 min); 40 °C (about 60% loss of activity after 30 min); 60 °C (about 60% loss of activity after 30 min, about 85% loss of activity after 60 min); 60 °C (about 60% loss of activity after 30 min); 80 °C (30 min, complete loss of activity); 80 °C (complete loss of activity after 30 min)
Cloning: expression in Escherichia coli
Names used: AF1763; AF1763 (locus name); LipA

Wang, Y.; Wang, Y.; Han, W.; Feng, Y. Improving sensitivity of enzyme to organophosphorous compounds by combining experiment and theory methods (2012), Chem. Res. Chin. Univ., 28, 707-711.
Organisms: Archaeoglobus fulgidus
Protein: AF_1716 (O28558)
Substrates and products: 4-nitrophenyl butyrate + H2O -> 4-nitrophenol + butyrate
Inhibitors (-): chlorpyrifos; diazinon; dichlorvos (Arg43 plays an important role in the interaction between AFEST and dichlorvos by means of stabilizing the complex. The IC50 of the mutant enzyme R43S to dichlorvos is lower than that of the wild type AFEST by a factor of 1.56); paraoxon; triazophos
Ki: 0.25 mM for triazophos (pH 7.1, 50°C); 0.36 mM for chlorpyrifos (pH 7.1, 50°C); 0.57 mM for diazinon (pH 7.1, 50°C); 1.2 mM for dichlorvos (pH 7.1, 50°C); 1.29 mM for paraoxon (pH 7.1, 50°C)
Variants: R43S (the mutant enzyme shows enhanced sensitivity toward some organophosphorus compounds. The IC50 of the mutant enzyme to dichlorvos is lower than that of the wild type AFEST by a factor of 1.56)
pH optimum: 7.1 (assay at)
Temperature optimum: 50 °C (assay at)
Names used: AFEST

Manco, G.; Carrea, G.; Giosue, E.; Ottolina, G.; Adamo, G.; Rossi, M. Modification of the enantioselectivity of two homologous thermophilic carboxylesterases from Alicyclobacillus acidocaldarius and Archaeoglobus fulgidus by random mutagenesis and screening (2002), Extremophiles, 6, 325-331.
Organisms: Archaeoglobus fulgidus
Protein: AF_1716 (O28558)
Substrates and products: 4-nitrophenyl 2-chloropropionate + H2O -> 4-nitrophenol + (S)-2-chloropropionic acid
Cloning: overexpression in Escherichia coli
Names used: AF1716; AFEST

Cao, H.; Han, H.; Li, G.; Yang, J.; Zhang, L.; Yang, Y.; Fang, X.; Li, Q. Biocatalytic synthesis of poly(delta-valerolactone) using a thermophilic esterase from Archaeoglobus fulgidus as catalyst (2012), Int. J. Mol. Sci., 13, 12232-12241.
Organisms: Archaeoglobus fulgidus
Protein: AF_1716 (O28558)
Purification: recombinant enzyme
Application: synthesis (synthesis of poly(delta-valerolactone) in organic solvents. The synthesized poly(delta-valerolactone) is of low molecular weight and narrow molecular weight distribution, and is expected to be widely used as the soft block of thermoplastic elastomers, or carriers for controlled drug delivery and release)
Names used: AF1716; AFEST